Organism: Apteryx australis (Southern brown kiwi)

Member: Cytochrome c oxidase subunit 1, gene MT-CO1, UniProt O03515, EC 7.1.1.9
  4 Fe(II)-[cytochrome c] + O2 + 8 H(+)(in) => 4 Fe(III)-[cytochrome c] + 2 H2O + 4 H(+)(out) [RHEA:11436]
  Cofactors: heme, Cu cation
  Location: Mitochondrion inner membrane; Multi-pass membrane protein
  Function: Component of the cytochrome c oxidase, the last enzyme in the mitochondrial electron transport chain which drives oxidative phosphorylation. The respiratory chain contains 3 multisubunit complexes succinate dehydrogenase (complex II, CII), ubiquinol-cytochrome c oxidoreductase (cytochrome b-c1 complex, complex III, CIII) and cytochrome c oxidase (complex IV, CIV), that cooperate to transfer electrons derived from NADH and succinate to molecular oxygen, creating an electrochemical gradient over the inner membrane that drives transmembrane transport and the ATP synthase. Cytochrome c oxidase is the component of the respiratory chain that catalyzes the reduction of oxygen to water. Electrons originating from reduced cytochrome c in the intermembrane space (IMS) are transferred via the dinuclear copper A center (CU(A)) of subunit 2 and heme A of subunit 1 to the active site in subunit 1, a binuclear center (BNC) formed by heme A3 and copper B (CU(B)). The BNC reduces molecular oxygen to 2 water molecules using 4 electrons from cytochrome c in the IMS and 4 protons from the mitochondrial matrix.
  Evidence for the pathway: by similarity

Pathway: oxidative phosphorylation (energy metabolism) in Apteryx australis (Southern brown kiwi).
